MNXR99655: Fructoselysine Kinase

Reaction: Fructoselysine Phosphate + ADP = N(6)-(D-fructosyl)-L-lysine + ATP
Mass and charge balanced.

The same reaction in each source database:
- BiGG FRULYSK (Fructoselysine Kinase): ADP C10H12N5O10P2 + Fructoselysine Phosphate + H+ = ATP C10H12N5O13P3 + Fructoselysine
- ModelSEED rxn08532 (Fructoselysine Kinase; FRULYSK): ATP + fructoselysine = ADP + fructoselysine Phosphate
